SIK3
Organism: Homo sapiens
Identifier: Q9Y2K2
Protein name: Serine/threonine-protein kinase SIK3

Regulation collected from pathway and interaction resources:
STK11 (Serine/threonine-protein kinase STK11) activates SIK3 [BEL-Large-Corpus, PhosphoNetworks, PhosphoSite, SIGNOR, Wang, dbPTM, iPTMnet, phosphoELM; PMID 14976552, 22588126, 19369195]
PRKACA (cAMP-dependent protein kinase catalytic subunit alpha) acts on SIK3 [PhosphoSite, SPIKE; PMID 20936779]
FOXP3 (Forkhead box protein P3) regulates transcription of SIK3 [HTRIdb; PMID 20554955]
Phosphorylation at Thr221 by STK11 [BEL-Large-Corpus, PhosphoSite, SIGNOR; PMID 14976552]
Phosphorylation at Thr469 by PRKACA [PhosphoSite]; PHKG2 [PhosphoSite]
Phosphorylation at Ser551 by PRKACA [PhosphoSite]; PHKG2 [PhosphoSite]
Phosphorylation at Ser626 by PRKACA [PhosphoSite]
Binding partners, no direction known: YWHAB [HINT, Wang; PMID 35271311, 36931259]; YWHAE [HINT, Wang; PMID 35271311, 36931259]; YWHAH [HINT, Wang; PMID 33961781, 36931259]; YWHAZ [HINT, HPRD, IntAct, Wang; PMID 16306228, 35271311, 36931259]

Intercellular roles and location: intracellular, receptor